perfluorohexanesulfonic acid
Rattus norvegicus, Comparative Toxicogenomics Database, MeSH C471071

Perfluorohexanesulfonic acid results in increased expression of mRNA:
- Nr1i3, Cyp2b1, Cyp3a2, Cyp3a23-3a1, Sult1c3 (PMID 34460931)
- Fdft1, Hadhb, Hhex, Pax8 (PMID 22071372)
- Ehhadh (PMID 34695511)

Perfluorohexanesulfonic acid results in decreased expression of mRNA:
- Apoa4, Hadha (PMID 22071372)

Interactions in context:
- perfluorohexanesulfonic acid affects the reaction [perfluorooctane sulfonic acid results in increased expression of EHHADH mRNA] (PMID 34695511)
- [perfluorohexanesulfonic acid co-treated with Dietary Fats] results in increased expression of LEP protein (PMID 34464680)
- perfluorohexanesulfonic acid inhibits the reaction [Dietary Fats results in increased expression of LEP protein] (PMID 34464680)
- [perfluorooctane sulfonic acid co-treated with perfluorooctanoic acid co-treated with perfluorohexanesulfonic acid co-treated with Dietary Fats] results in increased expression of LEP protein (PMID 34464680)
- [perfluorooctane sulfonic acid co-treated with perfluorooctanoic acid co-treated with perfluorohexanesulfonic acid] promotes the reaction [Dietary Fats results in increased expression of LEP protein] (PMID 34464680)
- [perfluorooctanoic acid co-treated with perfluorooctane sulfonic acid co-treated with perfluorohexanesulfonic acid] inhibits the reaction [Dietary Fats results in increased expression of LEP protein] (PMID 34464680)
- SLC10A1 protein results in increased transport of perfluorohexanesulfonic acid (PMID 26001962)
- perfluorohexanesulfonic acid inhibits the reaction [SLC5A5 protein results in increased uptake of Iodides] (PMID 32065294)
- SLCO1A1 protein results in increased transport of perfluorohexanesulfonic acid (PMID 28013215)
- SLCO1A5 protein results in increased transport of perfluorohexanesulfonic acid (PMID 28013215)
- SLCO1B2 protein results in increased transport of perfluorohexanesulfonic acid (PMID 28013215)
- SLCO2B1 protein results in increased transport of perfluorohexanesulfonic acid (PMID 28013215)

Effects on cell and tissue processes:
- Dizocilpine Maleate inhibits the reaction [perfluorohexanesulfonic acid results in decreased cell growth], in Cerebellum, Neurons, Cells, Cultured (PMID 30144469)
- Memantine inhibits the reaction [perfluorohexanesulfonic acid results in decreased cell growth], in Cerebellum, Neurons, Cells, Cultured (PMID 30144469)
- perfluorohexanesulfonic acid results in decreased cell growth, in Cerebellum, Neurons, Cells, Cultured (PMID 30144469)
- perfluorohexanesulfonic acid affects the reaction [Triiodothyronine results in increased cell population proliferation], in Pituitary Gland, Cell Line (PMID 23539207)
- perfluorohexanesulfonic acid results in decreased cell population proliferation, in Pituitary Gland, Cell Line (PMID 23539207)
- [Dietary Fats co-treated with perfluorohexanesulfonic acid] affects cholesterol metabolic process, in Liver (PMID 34464680)
- [[Dietary Fats co-treated with perfluorohexanesulfonic acid] affects cholesterol metabolic process] which results in increased abundance of Cholesterol, in Liver (PMID 34464680)
- [perfluorohexanesulfonic acid co-treated with Endocrine Disruptors] results in increased fat pad development, in Intra-Abdominal Fat (PMID 33387635)
- perfluorohexanesulfonic acid affects liver morphogenesis, in Liver (PMID 29518214)
- [perfluorohexanesulfonic acid co-treated with Endocrine Disruptors] results in increased positive regulation of adipose tissue development, in Intra-Abdominal Fat (PMID 33387635)
- perfluorohexanesulfonic acid inhibits the reaction [[SLC5A5 protein results in increased positive regulation of iodide transport] which results in increased uptake of Iodides], in Thyroid Gland, Thyroid Epithelial Cells, Cell Line (PMID 32065294)
- [perfluorohexanesulfonic acid affects thyroid hormone generation] which results in decreased abundance of Thyroxine, in Serum (PMID 34460931)
- [perfluorohexanesulfonic acid co-treated with Endocrine Disruptors] results in decreased thyroid hormone generation, in Serum (PMID 29518214)
- perfluorohexanesulfonic acid results in decreased thyroid hormone generation, in Serum (PMID 29518214)
